# RPS4Y1
Organism: Homo sapiens
Identifier: P22090
Protein name: Small ribosomal subunit protein eS4, Y isoform 1

Regulation collected from pathway and interaction resources:
Signalling regulators without a cited paper, each activates RPS4Y1: EIF1, EIF1AX, EIF2S2, EIF5, EIF5B, EIF6, RPS6KB1 [Wang]
Binding partners, no direction known: RPS11 [HINT, Wang; PMID 25957688, 31160784]; RPS24 [HINT, Wang; PMID 25957688, 31160784]; RPS6 [HINT, Wang; PMID 25957688, 31160784]; RPS8 [HINT, Wang; PMID 25957688, 31160784, 33961781]; RPS9 [HINT, Wang; PMID 25957688, 31160784]

Intercellular roles and location: intracellular